# Melosatin B
KEGG compound C09222

[Properties]
- Formula: C19H19NO2
- Exact mass: 293.1416
- Mol weight: 293.36

[Cross-references]
- CAS: 64838-03-5
- PubChem: 11413
- ChEBI: 6740
- KNApSAcK: C00001747
- NIKKAJI: J19.532D
